A KEGG ortholog group

Reactions catalysed
Geranylgeranyl diphosphate <=> Rhizathalene A + Diphosphate (R11920)

Functional classification
KEGG Orthology (KO) > Not Included in Pathway or Brite > Unclassified: metabolism > Enzymes with EC numbers
Enzymes > 4. Lyases > 4.2  Carbon-oxygen lyases > 4.2.3  Acting on phosphates > 4.2.3.195  this ortholog

Name of this ortholog: rhizathalene A synthase
KEGG ortholog K22467
Symbol: TPS08
EC: 4.2.3.195

Genes in model organisms
Arabidopsis thaliana (thale cress): AT4G20210

References
Vaughan MM et al. Formation of the unusual semivolatile diterpene rhizathalene by the Arabidopsis class I terpene synthase TPS08 in the root stele is involved in defense against belowground herbivory. Plant Cell 25:1108-25 (2013) doi:10.1105/tpc.112.100057
